# CSF2RB+EPOR
Organism: Homo sapiens
Identifier: complex of P19235_P32927

Regulation collected from pathway and interaction resources:
EPO (Erythropoietin) acts on CSF2RB+EPOR [ICELLNET; PMID 15456912]

Intercellular roles and location: cell surface, extracellular, intracellular, plasma membrane transmembrane, receptor, transmembrane